Glycerophospholipid Metabolism in Lactiplantibacillus plantarum
Subsystem of Koduru2022 - Lactobacillus plantarum ATCC8014 (BioModels MODEL2210190006), a genome-scale metabolic model of Lactiplantibacillus plantarum. It holds 1 reaction and 1 gene.

1. cyclopropane fatty acid synthase (c19)
   S-Adenosyl-L-methionine + Cis-octadec-9-enoyl-[acyl-carrier protein] (n-C18 1) -> S-Adenosyl-L-homocysteine + H+ + stercuACP  (cytoplasm)
   Genes: COBRAProtein144 [CS400_RS07415]